glycolic acid
Homo sapiens, Comparative Toxicogenomics Database, MeSH C031149

Glycolic acid results in decreased expression of mRNA:
- FGF8, PAX3, UNCX (PMID 31711903)

Glycolic acid results in increased expression of protein:
- IL1B (PMID 29953848)

Effects on cell and tissue processes:
- [Ribavirin affects carboxylic acid metabolic process] which results in increased abundance of glycolic acid, in Lung, Cell Line, Tumor (PMID 36529159)
